RASAL3: pathway-derived functional interactions
Reactome functional interaction network. Organism: Homo sapiens.

RASAL3 is functionally linked, without direction, to [same complex, shared input] HRAS, KRAS, NRAS.